iECNA114_1301: C4 photosynthetic carbon assimilation cycle, NADP-ME type
Organism: Escherichia coli NA114
2 reactions.
The model file names no subsystems; reactions are grouped by the subsystem or pathway that their identifiers have in BiGG, VMH, KEGG or MetaCyc, so a group may be only a fragment of its pathway.

Boundary reactions, extracellular space, leaves the system: L-Malate; Pyruvate.